Regulated entity: GRB2
Type: protein
Organism: Homo sapiens
Identifier: P62993
Protein name: Growth factor receptor-bound protein 2

Curated causal relations that act on it:
1. Survival Factors (stimulus) up-regulates the activity of GRB2 (indirect).
  Evidence (PMID 19282669): Activation of receptor tyrosine kinases (RTKs) or G protein-coupled receptors (GPCRs) by growth factors or mitogens leads to the recruitment of an adaptor protein Grb2 (growth factor receptor bound protein) and the guanine nucleotide exchange factor (SOS). The SOS activates Ras to recruit and activate Raf at the plasma membrane by phosphorylation at multiple sites. MEK1/2 is which then phosphorylated at two serine residues that subsequently phosphorylates ERK1/2 on both threonine and tyrosine. Activated ERK1/2 phosphorylates RSK and both RSK and ERK translocate to the nucleus where they activates multiple transcription factors ultimately resulting in effector protein synthesis and causing changes in cell proliferation and survival. ERK phosphorylation of MEK and possibly Raf can inactivate the pathway at those steps creating a negative feedback loop.
2. BCR-ABL (fusion protein) up-regulates the activity of GRB2 by binding; regulator modified by phosphorylation:Tyr177.
  Evidence (PMID 8402896; Chlorocebus aethiops, COS-7 cell): BCR-ABL-induced oncogenesis is mediated by direct interaction with the SH2 domain of the GRB-2 adaptor protein. Mutation of Y177 to phenylalanine (Y177F) abolishes GRB-2 binding and abrogates BCR-ABL-induced Ras activation
  Evidence (PMID 11726515; Homo sapiens, HEK-293T cell): However, direct binding of Grb2 to Bcr/Abl also facilitates its tyrosine phosphorylation, which we propose reflects activation of a physiological negative regulatory mechanism by this oncogenic tyrosine kinase.Direct binding of Grb2 to Bcr/Abl facilitates Grb2 phosphorylation.
3. CBLB (E3 ubiquitin-protein ligase CBL-B) up-regulates the activity of GRB2 by binding.
  Evidence (PMID 8626404; Homo sapiens, JURKAT cell): Here we show that in unstimulated Jurkat cells Cbl is co-immunoprecipitated with monoclonal antibody against Grb2.
4. CD28 (T-cell-specific surface glycoprotein CD28) up-regulates GRB2 by binding.
  Evidence (PMID 7737275; Homo sapiens): In this study, we demonstrate that the co-stimulatory antigen cd28 binds to grb-2 by means of a cytoplasmic pymnm motif, which is the same motif bound by pi 3-kinase.
  Evidence (PMID 24098653; Homo sapiens): Binding of the py site in cd28 (py-m-n-m) by pi3k and grb2 through their sh2 domains is a key step that triggers the cd28 signal transduction for t cell activation and differentiation
5. CD300LB (CMRF35-like molecule 7) up-regulates the activity of GRB2 by binding.
  Evidence (PMID 20959446; Chlorocebus aethiops, COS cell): The CD300b receptor is a non-classical activating receptor able to deliver signals by associating with the transmembrane adaptor protein DAP-12 and the intracellular mediator Grb-2.
6. DOK3 (Docking protein 3) up-regulates the activity of GRB2 by binding.
  Evidence (PMID 32323266; Homo sapiens, B-lymphocyte): An adaptor protein Dok-3 mediates the suppressive function of LYN. The Dok-3 phosphorylated by LYN upon BCR stimulation forms a complex with GRB2, which allows it to enter into the signalosome and associate with activation of SHIP protein. This translocation facilitates the efficient inhibition of PLCc2 and SYK from activation, subsequently resulting in the suppression of downstream Ca2+ signaling.
7. EGFR (Epidermal growth factor receptor) up-regulates the activity of GRB2 by binding.
  Evidence (PMID 24697349; Homo sapiens): Adaptor protein Grb2 binds phosphotyrosines in the epidermal growth factor (EGF) receptor (EGFR) and thereby links receptor activation to intracellular signaling cascades.
  Evidence (PMID 16729043; in vitro, HeLa cell): We determined interaction partners to all cytosolic tyrosine residues of the four members of the ErbB-receptor family in an unbiased fashion by quantitative proteomics using pull-down experiments with pairs of phosphorylated and nonphosphorylated synthetic peptides. Each receptor had characteristic preferences for interacting proteins and most interaction partners had multiple binding sites on each receptor. EGFR and ErbB4 had several docking sites for Grb2, while ErbB3 was characterized by six binding sites for PI3K.
  Evidence (PMID 7518560; Mus musculus, NIH-3T3 cell): Erbb1 recruites grb2 through sh2 domain;from these studies, we concluded that grb2 binds directly to the egfr at y-1068, to a lesser extent at y-1086, and indirectly at y-1173. Egfr has six binding sites for the adapter protein grb2, and erbb4 has five, each with different binding strength several tyrosine-based motifs recruit a number of signal transducers to the phosphorylated form of erbb1 such as the adaptor proteins growth-factor-receptor bound-2 (grb2) and src-homology-2-containing (shc).
8. ERBB3 (Receptor tyrosine-protein kinase erbB-3) up-regulates GRB2 by binding.
  Evidence (PMID 14967450; Homo sapiens): All erbb ligands and receptors couple to activation of the ras-mapk pathway, either directly through sh2 domain-mediated recruitment of grb-2 or indirectly through ptb domain-mediated binding of the shc adaptor. In this study, we identify grb2 as a specific binding partner to tyrosines y1199 and y1268 of erbb3.
  Evidence (PMID 16729043; Homo sapiens): All erbb ligands and receptors couple to activation of the ras-mapk pathway, either directly through sh2 domain-mediated recruitment of grb-2 or indirectly through ptb domain-mediated binding of the shc adaptor. In this study, we identify grb2 as a specific binding partner to tyrosines y1199 and y1268 of erbb3.
9. ERBB4 (Receptor tyrosine-protein kinase erbB-4) up-regulates GRB2 by binding.
  Evidence (PMID 16729043; Homo sapiens): Egfr and erbb4 had several docking sites for grb2, while erbb3 was characterized by six binding sites for pi3k. Egfr has six binding sites for the adapter protein grb2, and erbb4 has five, each with different binding strength.
  Evidence (PMID 16829981; Homo sapiens): Egfr and erbb4 had several docking sites for grb2, while erbb3 was characterized by six binding sites for pi3k. Egfr has six binding sites for the adapter protein grb2, and erbb4 has five, each with different binding strength.
10. ErbB receptor family (protein family: EGFR, ERBB2, ERBB3, ERBB4) up-regulates the activity of GRB2 by binding.
  Evidence (PMID 14967450; Homo sapiens): All erbb ligands and receptors couple to activation of the ras-mapk pathway, either directly through sh2 domain-mediated recruitment of grb-2 or indirectly through ptb domain-mediated binding of the shc adaptor
11. FLT3 (Receptor-type tyrosine-protein kinase FLT3) up-regulates the activity of GRB2 by binding.
  Evidence (PMID 10080542; Mus musculus): FL stimulation induces association of Grb2 with Flt3, SHP-2,and Shc
12. FRS2 (Fibroblast growth factor receptor substrate 2) up-regulates the activity of GRB2 by binding.
  Evidence (PMID 9182757; Rattus norvegicus, L-6 myoblast cell): In this report, we demonstrate that FGF stimulation induces tyrosine phosphorylation of a novel lipid anchored docking protein, termed FRS2, that forms a complex with Grb2/Sos, thus linking FGF-receptor activation to the Ras/MAPK signaling pathway.
13. IRS1 (Insulin receptor substrate 1) up-regulates the activity of GRB2 by binding.
  Evidence (PMID 11259577; Homo sapiens, brown adipose tissue): Association ofinsulinreceptor substrate 1 (irs-1) y895 with grb-2 mediates theinsulinsignaling involved in irs-1-deficient brown adipocyte mitogenesis.
14. KIT (Mast/stem cell growth factor receptor Kit) up-regulates the activity of GRB2 by binding; regulator modified by phosphorylation:Tyr703.
  Evidence (PMID 10377264; Homo sapiens): We furthermore demonstrate that the adapter protein Grb2 is a specific binding partner for both phosphorylated Tyr-703 and phosphorylated Tyr-936, whereas the adapter protein Grb7 binds selectively to phosphorylated Tyr-936.
15. LAT (Linker for activation of T-cells family member 1) up-regulates GRB2 by binding.
  Evidence (PMID 23150273; Homo sapiens): Phosphorylated tyrosines 171, 191, and 226 [in LAT] bind to the SH2 domains of the Grb2 family of adaptor proteins and must be present for optimal signalling
  Evidence (PMID 10811803; Homo sapiens, JURKAT cell): Our results showed that three distal tyrosines, Tyr(171), Tyr(191), and Tyr(226), are responsible for Grb2-binding;
16. MET (Hepatocyte growth factor receptor) up-regulates the activity of GRB2 by binding.
  Evidence (PMID 22128289; Homo sapiens): For activation of the mitogen-activated protein kinase (MAPK) cascades, c-MET activation stimulates the activity of the rat sarcoma viral oncogene homolog (RAS) guanine nucleotide exchanger son of sevenless (SOS) via binding with SHC and GRB2 leading to the activation of RAS.
17. PDGFRB (Platelet-derived growth factor receptor beta) up-regulates GRB2 by binding.
  Evidence (PMID 7935391; Homo sapiens): A pathway leading to activation of the gtp-binding protein ras involves the adaptor molecule grb2. Here we show that tyr-716, a novel autophosphorylation site in the pdgf beta-receptor kinase insert, mediates direct binding of grb2 in vitro and in vivo.
18. PTK2 (Focal adhesion kinase 1) up-regulates the activity of GRB2 by binding.
  Evidence (PMID 15688067): Src-mediated phosphorylation of FAK at Tyr925 creates an SH2 binding site for the growth-factor-receptor-bound protein 2 (GRB2) adaptor protein, which leads to the activation of Ras and the extracellular signal-regulated kinase-2 (ERK2) cascade.
19. PTPN11 (Tyrosine-protein phosphatase non-receptor type 11) up-regulates the activity of GRB2 by binding.
  Evidence (PMID 11085989; Homo sapiens): SHP-2 is thus a positive regulator of ERK by leptin receptors, and both the adaptor function and the phosphatase activity of SHP-2 are critical for this regulation. Based on these data, we conclude that tyrosinephosphorylation of SHP-2 is a mediator of ERK activation viaTyr-985. This is likely to occur via Grb-2 binding to SHP-2 atthe C terminus followed by activation of the Ras-Raf pathwayas suggested for other signaling systems (55, 56) and morerecently for the leptin receptor (33).
20. RTKs (protein family: MUSK, EGFR, ERBB2, NTRK1, INSR, CSF1R, RET, IGF1R, MET, ROS1, PDGFRB, KIT, FGFR1, INSRR, PDGFRA, FLT1, EPHA1, FGFR2, ERBB3, FGFR4, FGFR3, EPHA2, EPHA3, EPHA8, EPHB2, LTK, AXL, RYK, TIE1, FLT4, KDR, FLT3, EPHB3, EPHA5, EPHB4, EPHB1, EPHA4, ROR1, ROR2, TEK, MST1R, TYRO3, DDR1, MERTK, PTK7, ERBB4, EPHA7, NTRK3, NTRK2, DDR2, AATK, LMTK2, EPHA6, ALK) up-regulates the activity of GRB2 by binding.
  Evidence (PMID 17306385; Homo sapiens): The adaptor protein Grb2 can bind with activated RTKs through an SH2 domain-phosphotyrosine interaction, while through the SH3 domain (a binding domain specific to proline-rich sequences) Grb2 interacts with the guanine nucleotide exchange factor, Sos.
21. SHC1 (SHC-transforming protein 1) up-regulates GRB2 by binding.
  Evidence (PMID 10523831; Sus scrofa, porcine aortic endothelial cell): Phosphorylation of the adapter protein shc by growth factor receptors provides association sites for grb2-sos, thereby activating the ras/map kinase pathway.
  Evidence (PMID 24737791; Homo sapiens, T-lymphocyte, leukemia cell, lymphoma cell): The signaling mechanism utilizes an adaptor protein, shc, which binds to a phosphotyrosine residue on the il-2/15r?, Resulting in activation of grb2 and onto akt via the shc-grb2-gab2-pi3k-akt signaling pathway to increase cell proliferation and/or survival
  Evidence (PMID 17673906; Mus musculus, 3T3-Swiss albino cell): TGF-beta-induced ShcA phosphorylation induces ShcA association with Grb2 and Sos, thereby initiating the well-characterised pathway linking receptor tyrosine kinases with Erk MAP kinases.
  Evidence (PMID 10207047; Homo sapiens, B-lymphocyte): The results indicate that ship, shc, and grb2 form a ternary complex in stimulated b cells, with grb2 stabilizing the interaction between shc and ship. The interactions between shc, grb2, and ship are therefore analogous to the interactions between shc, grb2, and sos. Shc and grb2 may help to localize ship to the cell membrane, regulating ship's inhibitory function following bcr stimulation.
22. VAV1 (Proto-oncogene vav) up-regulates GRB2 by binding.
  Evidence (PMID 9209406; Homo sapiens, leukemia cell): Recently, we have shown that the proto-oncogene vav product (vav) is also tyrosine-phosphorylated by treatment with gm-csf and epo and is constitutively associated with the sh3 domain of grb2/ash in ut-7.
23. PTPN11 (Tyrosine-protein phosphatase non-receptor type 11) up-regulates the activity of GRB2 by dephosphorylation at Tyr209 (TGMFPRNyVTPVNRN).
  Evidence (PMID 23420874; Homo sapiens): Using an in vitro experiment in which purified full-length wild-type Shp2 (WT Shp2) was incubated with phosphorylated C-SH3 domain of Grb2 we demonstrated that Shp2 can dephosphorylate Grb2 on residue Y209 (XREF_FIG).
24. FGFR2 (Fibroblast growth factor receptor 2) up-regulates GRB2 by phosphorylation.
  Evidence (PMID 22726438; Homo sapiens): Inhibition of basal fgf receptor signaling by dimeric grb2.
25. ERBB2 (Receptor tyrosine-protein kinase erbB-2) up-regulates GRB2 by relocalization.
  Evidence (PMID 14967450; Homo sapiens): All erbb ligands and receptors couple to activation of the ras-mapk pathway, either directly through sh2 domain-mediated recruitment of grb-2 or indirectly through ptb domain-mediated binding of the shc adaptor
26. KDR (Vascular endothelial growth factor receptor 2) up-regulates the activity of GRB2 by relocalization; regulator modified by phosphorylation:Tyr1175.
  Evidence (PMID 9405464; Sus scrofa domesticus, porcine aortic endothelial cell; VEGF pathway): In a similar fashion, KDR associates with Grb2 and Nck in a ligand-dependent fashion, suggesting Shc, Grb2, and Nck as potential candidates involved in the regulation of endothelial function.
27. SHC3 (SHC-transforming protein 3) up-regulates GRB2 by relocalization.
  Evidence (PMID 16829981; Homo sapiens): In addition to direct binding of grb2 to phosphotyrosine residues of receptor kinases, grb2 can also be recruited to the receptor by binding to shc when shc is tyrosine phosphorylated as a result of receptor stimulation.
  Evidence (PMID 16729043; Homo sapiens): In addition to direct binding of grb2 to phosphotyrosine residues of receptor kinases, grb2 can also be recruited to the receptor by binding to shc when shc is tyrosine phosphorylated as a result of receptor stimulation.
28. GCSAM (Germinal center-associated signaling and motility protein) down-regulates the activity of GRB2 by binding.
  Evidence (PMID 31362927; Homo sapiens): Herein, we demonstrate that the adaptor protein HGAL, specifically expressed in GC lymphocytes and GC-derived lymphomas, directly binds to Grb2 upon BCR activation and negates the inhibitory effects of Grb2 on the BCR-induced biochemical signaling cascade.
29. BCR-ABL (fusion protein) down-regulates the activity of GRB2 by phosphorylation at Tyr52 (DGFIPKNyIEMKPHP), Tyr37 (EECDQNWyKAELNGK), Tyr209 (TGMFPRNyVTPVNRN), Tyr7 (yDFKATAD).
  Evidence (PMID 20554525; Homo sapiens, HEK-293 cell): More recently, however, tyrosine phosphorylation of Grb2 in BCR-ABL-transformed cells on residues Tyr7, Tyr37, Tyr52, and Tyr209 in the SH3 domains has been reported and shown to negatively regulate the Ras/MAPK pathway.
30. BCR-ABL (fusion protein) down-regulates GRB2 by phosphorylation at Tyr209 (TGMFPRNyVTPVNRN).
  Evidence (PMID 11726515; Homo sapiens, A-431 cell): Phosphorylation of grb2 by bcr/abl or egf receptor reduced its sh3-dependent binding to sos in vivo, but not its sh2-dependent binding to bcr/abl. Tyr209 within the c-terminal sh3 domain of grb2 was identified as one of the tyrosine phosphorylation sites
31. ALK (ALK tyrosine kinase receptor) acts, with unknown effect, on GRB2 by phosphorylation at Tyr160 (QVPQQPTyVQALFDF).
  Evidence (PMID 20554525; Homo sapiens, HEK-293 cell): Two phosphorylation sites on Grb2 have been identified thus far at position Tyr209 in BCR-ABL-expressing cells (16) and Tyr160 by pp60c-src (18)Previous reports suggested an inhibitory role of Grb2 Tyr7, Tyr37, Tyr52, and Tyr209 phosphorylation in receptor tyrosine kinase signaling (16) (43). Instead, in our system Grb2 Tyr160 mutation was not show to have a role in ALCL proliferation.
32. BCR-ABL (fusion protein) acts, with unknown effect, on GRB2 by phosphorylation at Tyr160 (QVPQQPTyVQALFDF).
  Evidence (PMID 20554525; Homo sapiens, HEK-293 cell): Our data show that BCR-ABL also phosphorylates Grb2 in Tyr160Previous reports suggested an inhibitory role of Grb2 Tyr7, Tyr37, Tyr52, and Tyr209 phosphorylation in receptor tyrosine kinase signaling (16) (43). Instead, in our system Grb2 Tyr160 mutation was not show to have a role in ALCL proliferation.
33. EGFR (Epidermal growth factor receptor) acts, with unknown effect, on GRB2 by phosphorylation at Tyr209 (TGMFPRNyVTPVNRN).
  Evidence (PMID 11726515; Homo sapiens, A-431 cell): Phosphorylation of grb2 by bcr/abl or egf receptor reduced its sh3-dependent binding to sos in vivo, but not its sh2-dependent binding to bcr/abl. Tyr209 within the c-terminal sh3 domain of grb2 was identified as one of the tyrosine phosphorylation sites
34. SRC (Proto-oncogene tyrosine-protein kinase Src) acts, with unknown effect, on GRB2 by phosphorylation at Tyr160 (QVPQQPTyVQALFDF).
  Evidence (PMID 20554525; Homo sapiens, HEK-293 cell): In our work we show that, in contrast to BCR-ABL and prolactin, NPM-ALK phosphorylates Grb2 mainly in Tyr160)Previous reports suggested an inhibitory role of Grb2 Tyr7, Tyr37, Tyr52, and Tyr209 phosphorylation in receptor tyrosine kinase signaling (16) (43). Instead, in our system Grb2 Tyr160 mutation was not show to have a role in ALCL proliferation.